Compound: Rutaevin
KEGG compound C08779

Properties:
  Formula: C26H30O9
  Exact mass: 486.1890
  Mol weight: 486.51

Classification:
  Phytochemical compounds > Terpenoids > Triterpenoids (C30) > Others

Cross-references:
  CAS: 33237-37-5
  PubChem: 10972
  KNApSAcK: C00003727
  NIKKAJI: J37.128I
